Redifferentiating Thyroid Cancer: Selumetinib-enhanced Radioiodine Uptake in Thyroid Cancer
Redifferentiating Thyroid Cancer: Selumetinib-enhanced Radioiodine Uptake in Thyroid Cancer. Steven M. Larson, et al. Mol Imaging Radionucl Ther. 2017 Feb;26(Suppl 1):80-86. PMC5283711, F1

. Mitogen-activated protein kinase signaling in papillary thyroid carcinoma is depicted along with statistical information regarding mutations and specifications at distinct points on the pathway. (Courtesy of James A. Fagin and Alan L. Ho, Memorial Sloan Kettering Cancer Center.).

Possible Homo sapiens genes, matched automatically to the figure's text: RET, NRAS, GRB2, PTEN, MTOR
